Pathway figure: Complex network of interplayed cellular and molecular mechanisms that participle in the development of myocardial fibrosis leading to the occurrence of dystrophin-deficient cardiomyopathy
Paper: Role of the Renin–Angiotensin–Aldosterone System in Dystrophin-Deficient Cardiomyopathy. Moises Rodriguez-Gonzalez, et al. Int J Mol Sci. 2021 Jan;22(1):356. PMC7796305, F2
Candidate Homo sapiens genes, from OCR of the figure and alias matching: SMAD4, SMAD3, LAP, PI3, ACE, AN

Caption: Schematic representation of the complex network of interplayed cellular and molecular mechanisms that participle in the development of myocardial fibrosis leading to the occurrence of dystrophin-deficient cardiomyopathy. Notice that angiotensin 2 with its type 1 receptor, have a central role modulating the activation of most of these pathways through its autocrine/paracrine actions, mostly via the TFG-β pathway. AngioTable 2. is also essential in order to maintain and perpetuate the profibrotic response, providing a source for a positive auto-feedback. Abbreviations: ACE: angiotensin-converting-enzyme; Akt: protein kinase B; ALK5: activin receptor-like kinase-1; Ang I: angiotensin I; ANG II: angiotensin II; CCN2/CTGF: connective tissue growth factor; ET1: endothelin-1; ETA: endothelin receptor A; JNK: Jun N-Terminal Kinase; LAP: latency-associated peptides; MMPs: matrix metalloproteinases; NADH: reduced nicotinamide adenine dinucleotide; PDGF: platelet derived growth factor; PI3: phosphoinositide 3; ROS: reactive oxygen species; Smad3/4: mothers against decapentaplegic homolog ¾; TFG-β: transforming growth factor-beta; TNF-α: tumour necrosis factor alpha; α-SMA: alpha-smooth muscle actin; βFGF: basic fibroblast growth factor the severity of DDC at older ages and ANG2/AT1R blockade reduces oxidative stress and fibrosis and improved improves autonomic function and cardiac functionality in dystrophic mice [,,].
